MNXR171679: ATP:amicoumacin A 2-phosphotransferase

Reaction: H(+) (MNXM1) + ADP (MNXM40333) + amicoumacin A 2-phosphate (MNXM747789) = ATP (MNXM3) + amicoumacin A (MNXM747788)
Mass and charge balanced.
Compounds:
- H(+) (MNXM1; mnx:PROTON), H, charge 1, SMILES [H+]
- ADP (MNXM40333; chebi:456216), C10H12N5O10P2, charge -3, SMILES NC1=NC=NC2=C1N=CN2[C@@H]1O[C@H](COP(=O)([O-])OP(=O)([O-])[O-])[C@@H](O)[C@H]1O
- amicoumacin A 2-phosphate (MNXM747789; chebi:144859), C20H29N3O10P, charge -1, SMILES CC(C)C[C@H](NC(=O)[C@@H](OP(=O)([O-])[O-])[C@@H](O)[C@@H]([NH3+])CC(N)=O)[C@@H]1CC2=C(C(=O)O1)C(O)=CC=C2
- ATP (MNXM3; chebi:30616), C10H12N5O13P3, charge -4, SMILES NC1=NC=NC2=C1N=CN2[C@@H]1O[C@H](COP(=O)([O-])OP(=O)([O-])OP(=O)([O-])[O-])[C@@H](O)[C@H]1O
- amicoumacin A (MNXM747788; chebi:144858), C20H30N3O7, charge 1, SMILES CC(C)C[C@H](NC(=O)[C@@H](O)[C@@H](O)[C@@H]([NH3+])CC(N)=O)[C@@H]1CC2=C(C(=O)O1)C(O)=CC=C2
EC numbers: 2.7.1.230 (amicoumacin kinase)

The same reaction in each source database:
- KEGG R12530 (ATP:amicoumacin A 2-phosphotransferase): ATP + Amicoumacin A <=> ADP + Amicoumacin A 2-phosphate
- MetaCyc RXN-20941: ATP + amicoumacin A => ADP + amicoumacin A 2-phosphate + H+
- Rhea 61588: amicoumacin A + ATP = amicoumacin A 2-phosphate + ADP + H(+)
